Tricho-hepato-enteric syndrome
KEGG disease H01805
Also called: Syndromic diarrhea
Category: Congenital malformation

Tricho-hepato-enteric syndrome (THE), also known as syndromic diarrhea (SD), is a congenital enteropathy presenting with early-onset severe intractable diarrhea and associated with non-specific villous atrophy with low or no mononuclear cell infiltration of the lamina propria nor specific histological abnormalities involving the epithelium. Infants are born small for gestational age. Patients present with facial dysmorphism, immune disorders and, in some patients, early onset of severe liver cirrhosis. It has been linked to abnormalities in two components of the putative human ski complex: SKIV2L and TTC37. During their clinical course, most of the patients require parenteral nutrition and often immunoglobulin supplementation.

Genes
(THES1) SKIC3 (SKI3 subunit of superkiller complex)
(THES2) SKIC2 (SKI2 subunit of superkiller complex)

Classification
Human diseases in ICD-11 classification > 13 Diseases of the digestive system > Diseases of small intestine > DA90  Nonstructural developmental anomalies of small intestine

Cross-references
ICD-11: DA90.0
MeSH: C565627
OMIM: 222470 614602

References
Fabre A et al. Syndromic diarrhea/Tricho-hepato-enteric syndrome. Orphanet J Rare Dis 8:5 (2013) doi:10.1186/1750-1172-8-5
Fabre A et al. Syndromic (phenotypic) diarrhoea of infancy/tricho-hepato-enteric syndrome. Arch Dis Child 99:35-8 (2014) doi:10.1136/archdischild-2013-304016
Goulet O et al. Syndromic (phenotypic) diarrhea in early infancy. Orphanet J Rare Dis 3:6 (2008) doi:10.1186/1750-1172-3-6
Chong JH et al. Tricho-hepato-enteric syndrome (THE-S): two cases and review of the literature. Eur J Pediatr 174:1405-11 (2015) doi:10.1007/s00431-015-2563-z
Hartley JL et al. Mutations in TTC37 cause trichohepatoenteric syndrome (phenotypic diarrhea of infancy). Gastroenterology 138:2388-98, 2398.e1-2 (2010) PMID:20176027 [SKIC3]
Fabre A et al. SKIV2L mutations cause syndromic diarrhea, or trichohepatoenteric syndrome. Am J Hum Genet 90:689-92 (2012) PMID:22444670 [SKIC2]
